MNXR184375: reaction in the MetaNetX namespace

Reaction: 8 malonyl-CoA + malonamoyl-CoA + ACP = 8 CO2 + a 4-(3-acetyl-2,5,7,10-tetrahydroxy-4-oxo-3-hydroanthracen-2-yl)-3-oxobutanamyl-[acp] + 9 CoA + 2 H2O
Not balanced or not checked.
Compounds:
- malonyl-CoA (MNXM1106093; chebi:57384), C24H33N7O19P3S, charge -5, SMILES CC(C)(COP(=O)([O-])OP(=O)([O-])OC[C@H]1O[C@@H](N2C=NC3=C2N=CN=C3N)[C@H](O)[C@@H]1OP(=O)([O-])[O-])[C@@H](O)C(=O)NCCC(=O)NCCSC(=O)CC(=O)[O-]
- malonamoyl-CoA (MNXM6324; chebi:28334), C24H39N8O18P3S, charge 0, SMILES CC(C)(COP(=O)(O)OP(=O)(O)OC[C@H]1O[C@@H](N2C=NC3=C2N=CN=C3N)[C@H](O)[C@@H]1OP(=O)(O)O)[C@@H](O)C(=O)NCCC(=O)NCCSC(=O)CC(N)=O
- ACP (MNXM740696; seedM:cpd11493)
- CO2 (MNXM13; chebi:16526), CO2, charge 0, SMILES O=C=O
- a 4-(3-acetyl-2,5,7,10-tetrahydroxy-4-oxo-3-hydroanthracen-2-yl)-3-oxobutanamyl-[acp] (MNXM147812; metacycM:CPD-17877), C33H40N4O16PS*2, charge -1, SMILES [*]N[C@@H](COP(=O)([O-])OCC(C)(C)[C@@H](O)C(=O)NCCC(=O)NCCSC(=O)C1C(=O)C2=C(O)C3=C(O)C=C(O)C=C3C=C2C[C@@]1(O)CC(=O)CC(N)=O)C([*])=O
- CoA (MNXM727276; chebi:57287), C21H32N7O16P3S, charge -4, SMILES CC(C)(COP(=O)([O-])OP(=O)([O-])OC[C@H]1O[C@@H](N2C=NC3=C2N=CN=C3N)[C@H](O)[C@@H]1OP(=O)([O-])[O-])[C@@H](O)C(=O)NCCC(=O)NCCS
- H2O (WATER; mnx:WATER), H2O, charge 0, SMILES [H]O[H]

The same reaction in each source database:
- ModelSEED rxn42032: 8 H+ + 8 Malonyl-CoA + Malonamoyl-CoA + ACP = 2 H2O + 9 CoA + 8 CO2 + CPD-17877
